Organism: Rhizobium johnstonii (strain DSM 114642 / LMG 32736 / 3841) (Rhizobium leguminosarum bv. viciae)

Sub-pathway: NH(3) and pyruvate from D-alanine
Step 1 of 1: D-amino acid dehydrogenase, gene dadA (pRL120417), UniProt Q9RAE6, EC 1.4.99.-
  a D-alpha-amino acid + A + H2O = a 2-oxocarboxylate + AH2 + NH4(+) [RHEA:18125]
  Cofactors: FAD
  Function: Oxidative deamination of D-amino acids.

Pathway: D-alanine degradation (amino-acid degradation) in Rhizobium johnstonii (strain DSM 114642 / LMG 32736 / 3841) (Rhizobium leguminosarum bv. viciae).
